allantoin (Homo sapiens): relations recorded in Recon X
Pathway Commons derived these pairs by rule from the database's reactions. Any PMIDs belong to those reactions, and may not test the pair.

allantoin is produced from 5-hydroxyisouric acid [PMID 8248161, 11342423]; allantoate [PMID 8248161, 11342423].
allantoin is used to produce 5-hydroxyisouric acid [PMID 8248161, 11342423]; allantoate [PMID 8248161, 11342423].
allantoin reacts with carbon dioxide [PMID 8248161, 11342423].